# uriR regulon

Organism: Corynebacterium glutamicum ATCC 13032
Source: Abasy Atlas

Repressed targets (10):
- cg1545, major facilitator superfamily permease: strong evidence
- rbsA (cg1411), ABC-type sugar (aldose) transport system, ATPase component: strong evidence
- rbsC (cg1412), ribose/xylose/arabinose/galactoside ABC-type transporter permease: strong evidence
- rbsD (cg1414), D-ribose pyranase: strong evidence
- cg1413, sugar-binding protein: strong evidence
- cg2554, ribokinase: strong evidence
- cg1546, ribokinase: strong evidence
- rbsR (cg1410), LacI family transcriptional regulator: strong evidence
- uriR (cg1547), LacI family transcriptional regulator: strong evidence
- cg1543, inosine-uridine preferring nucleoside hydrolase: strong evidence

Regulator gene: cg1547
